MNXR180503: 3,8-divinyl protochlorophyllide 8-vinyl reductase

Reaction: Monovinyl Chlorophyllide + NADP(+) = NADPH + Divinylprotochlorophyllide
Not balanced or not checked.
Compounds:
- Monovinyl Chlorophyllide (MNXM570906; seedM:cpd29997)
- NADP(+) (MNXM5; chebi:58349), C21H25N7O17P3, charge -3, SMILES NC(=O)C1=CC=C[N+]([C@@H]2O[C@H](COP(=O)([O-])OP(=O)([O-])OC[C@H]3O[C@@H](N4C=NC5=C4N=CN=C5N)[C@H](OP(=O)([O-])[O-])[C@@H]3O)[C@@H](O)[C@H]2O)=C1
- NADPH (MNXM738702; chebi:57783), C21H26N7O17P3, charge -4, SMILES NC(=O)C1=CN([C@@H]2O[C@H](COP(=O)([O-])OP(=O)([O-])OC[C@H]3O[C@@H](N4C=NC5=C4N=CN=C5N)[C@H](OP(=O)([O-])[O-])[C@@H]3O)[C@@H](O)[C@H]2O)C=CC1
- Divinylprotochlorophyllide (MNXM741308; seedM:cpd08631), C35H29MgN4O5, charge -1, SMILES C=CC1=C(C)C2=N/C1=C\C1=C(C)C3=C4/C(=C5\N=C(/C=C6/C(C)=C(C=C)/C(=C/2)N6[Mg]N14)C(C)=C5CCC(=O)[O-])[C@@H](C(=O)OC)C3=O
EC numbers: 1.3.1.75 (3,8-divinyl protochlorophyllide a 8-vinyl-reductase (NADPH))

The same reaction in each source database:
- ModelSEED rxn34015 (3,8-divinyl protochlorophyllide 8-vinyl reductase; JM_Cre_412): NADPH + 2 H+ + Divinylprotochlorophyllide = NADP + Monovinyl Chlorophyllide
